Automatic matches of the figure's words to Homo sapiens gene names (unchecked): MAPK1, MAPK3, PAK1

Caption: TQ induces changes in the PAK1-ERK1/2 complex conformation inhibiting the prosurvival role of PAK1. A. Without TQ, in cancer cells, ERK2 phosphorylates pPAK1Thr212 (I). While an interaction between pPAK1Thr212 and pPAK1Thr423 is so far not reported (II), pPAK1Thr423 is known to induce the catalytic activity of PAK1 (III) thus leading to the activation of the prosurvival ERK1/2 pathway (IV). B. Upon TQ we observed massive conformational changes of PAK1 disrupting its scaffold function in prosurvival PAK1/MEK/ERK1/2 signaling and leading to the following modified signaling: ERK1/2-PAK1 binding is reinforced preventing pPAK1Thr212 phosphorylation by ERK1/2 (I). This leads to an increased phosphorylation at the Thr423 site (II) which impairs the interference with the catalytic domain of PAK1 and prevents PAK1 activation (III) finally resulting in apoptosis induction (IV).
Paper: Thymoquinone-induced conformational changes of PAK1 interrupt prosurvival MEK-ERK signaling in colorectal cancer. Chirine El-Baba, et al. Mol Cancer. 2014;13:201. PMC4158125, F6
Pathway figure: TQ induces changes in the PAK1-ERK1/2 complex conformation inhibiting the prosurvival role of PAK1
